Reaction: 2 H(+) (MNXM1) + 1-O-(1Z)-alkenyl-2-acylglycerol (MNXM730376) + phosphate (MNXM9) = 2-Acyl-1-(1-alkenyl)-sn-glycero-3-phosphate (MNXM728924) + H2O (WATER)
Mass and charge balanced.
Compounds:
- H(+) (MNXM1; mnx:PROTON), H, charge 1, SMILES [H+]
- 1-O-(1Z)-alkenyl-2-acylglycerol (MNXM730376; chebi:77305), C6H8O4*2, charge 0, SMILES [*]/C=C\OCC(CO)OC([*])=O
- phosphate (MNXM9; chebi:43474), HO4P, charge -2, SMILES [H]OP(=O)([O-])[O-]
- 2-Acyl-1-(1-alkenyl)-sn-glycero-3-phosphate (MNXM728924; keggC:C15647), C6H9O7P*2, charge 0, SMILES [*]/C=C\OCC(COP(=O)(O)O)OC([*])=O
- H2O (WATER; mnx:WATER), H2O, charge 0, SMILES [H]O[H]

The same reaction in each source database:
- KEGG: 2-Acyl-1-(1-alkenyl)-sn-glycero-3-phosphate + H2O <=> 1-Alkenyl-2-acylglycerol + Orthophosphate
- ModelSEED: H2O + 2-Acyl-1-(1-alkenyl)-sn-glycero-3-phosphate = Phosphate + 1-Alkenyl-2-acylglycerol

Names: R07383; rxn940_p; rxn940_v
EC numbers: 3.1.3.-
Source identifiers: KEGG R07383, ModelSEED rxn07260, ModelSEED rxn33592, ModelSEED rxn33598
MetaNetX MNXR111040
